dihydroconiferyl alcohol biosynthesis

Organisms with evidence: Pinus taeda
Source: PlantCyc 17.0

Identifier: PWY-6302
Pathway class: Lignin Biosynthesis
Linked pathways: dihydroconiferyl alcohol -> monolignol glucosides biosynthesis; coniferaldehyde -> capsiconiate biosynthesis -> monolignol biosynthesis
References: PMID 16905164, 9211851

Summary:
Lignins are a complex phenolic polymers involved in providing mechanical strength to cell wall, defense, and water transport in terrestrial vascular plants. They are mainly derived from three hydroxycinnamyl alcohol precursors namely p-coumaryl, coniferyl and sinapyl alcohols. In addition, presence of low levels of cinnamaldehydes and benzaldehydes has been reported in isolated lignins. Although dihydroconiferyl alcohol and its glucosides have been reported in the plant tissues, their participation in the normal lignin biosynthetic pathway has not been demonstrated yet. However, effective incorporation of dihydroconiferyl alcohol monomers into lignin has been reported in a loblolly pine mutant defective for cinnamyl alcohol dehydrogenase activity, which converts coniferaldehyde to coniferyl alcohol, the primary lignin precursor in pines.[PMID 9211851].

Reaction steps:
1. coniferaldehyde + NADPH + H+ => dihydroconiferyl aldehyde + NADP+ (EC 1.3.1; RXN-10709)
   enzyme: phenylpropenal double-bond reductase [Pinus taeda], encoded by PPDBR. Note: Purified recombinant protein expressed in Escherichia coli readily converted coniferyl aldehyde into dihydroconiferyl aldehyde in the presence of NADPH as cofactor.
2. dihydroconiferyl aldehyde + NADPH + H+ => dihydroconiferyl alcohol + NADP+ (EC 1.1.1; RXN-10710)
   no enzyme is linked to this step in the database

Genes (1): PPDBR
